MNXR197426: ascorbate phosphorylation

Reaction: 2-phospho-L-ascorbate + ADP = ATP + L-ascorbate
Mass and charge balanced.
Compounds:
- 2-phospho-L-ascorbate (MNXM1370747; seedM:cpd21906), C6H7O9P, charge -2, SMILES O=C1O[C@H]([C@@H](O)CO)C(=O)C1OP(=O)([O-])[O-]
- ADP (MNXM40333; chebi:456216), C10H12N5O10P2, charge -3, SMILES NC1=NC=NC2=C1N=CN2[C@@H]1O[C@H](COP(=O)([O-])OP(=O)([O-])[O-])[C@@H](O)[C@H]1O
- ATP (MNXM3; chebi:30616), C10H12N5O13P3, charge -4, SMILES NC1=NC=NC2=C1N=CN2[C@@H]1O[C@H](COP(=O)([O-])OP(=O)([O-])OP(=O)([O-])[O-])[C@@H](O)[C@H]1O
- L-ascorbate (MNXM727871; chebi:38290), C6H7O6, charge -1, SMILES O=C1O[C@H]([C@@H](O)CO)C([O-])=C1O
EC numbers: 2.7.1.-

The same reaction in each source database:
- ModelSEED rxn19207 (ascorbate phosphorylation; ASCORBATE-PHOSPHORYLATION-RXN.c): ATP + L-Ascorbate = ADP + 2-phospho-L-ascorbate
